HAS2-HAS3 hyaluronan biosynthesis complex
Type: complex
Organism: Homo sapiens
Identifier: SIGNOR-C697
Members: HAS3, HAS2

Targets:
- HAS2-HAS3 hyaluronan biosynthesis complex (complex) up-regulates the quantity of N-acetyl-beta-D-glucosaminyl-(1->4)-[hyaluronate] (small molecule) by chemical modification. PMID 25795779
- HAS2-HAS3 hyaluronan biosynthesis complex (complex) up-regulates the quantity of UDP(3-) (small molecule) by chemical modification. PMID 25795779
- HAS2-HAS3 hyaluronan biosynthesis complex (complex) down-regulates the quantity of UDP-N-acetyl-alpha-D-glucosamine(2-) (small molecule) by chemical modification. PMID 25795779
- HAS2-HAS3 hyaluronan biosynthesis complex (complex) down-regulates the quantity of hyaluronate (small molecule) by chemical modification. PMID 25795779